Candidate Homo sapiens genes, from OCR of the figure and alias matching: MLST8, PRKD3, MAPKAP1, PRKCB, MAPK10, MTOR, PRKCQ, PRKCA, RICTOR, MAPK9, IGF1R, PRKCE, MAPK8, PRKCZ, FOXO3, PRKCI, AKT3, PRKCG, PRKCH, AKT2, PRKCD, AKT1

Caption: AKT signalling in the heart. The short-term activation of AKT protects the cardiomyocyte against environmental stressors via the inhibition of cell death and the promotion of cell growth and cardiac angiogenesis. The short-term activation of JNK is cardioprotective as well. JNK phosphorylates AKT at threonine 450 and potentiates its interaction with its downstream effectors. It remains unclear as to why these favourable effects of AKT are lost with its prolonged activation. One hypothesis is that other signalling pathways dominate and override the interaction of AKT with its downstream effectors. This hypothesis clearly needs to be investigated in the future. IGF-R, insulin-like growth factor receptor; PI3K1, phosphatidylinositol 3-kinase 1; mTORC2, mammalian target of rapamycin 2; 3 MA, 3-methyladenine; PKC, protein kinase C; JNK, c-Jun N-terminal kinases; green arrows, promote signalling pathway; red arrows, inhibit signalling pathway.
Paper: AKT signalling in the failing heart. Antoine H. Chaanine, et al. Eur J Heart Fail. 2011 Aug;13(8):825-829. PMC3143831, Figure 1
Pathway figure: AKT signalling in the heart
